Pathway: D-galactonate degradation
Organism: Variovorax paradoxus (strain S110)

Class: Carbohydrate acid metabolism

Sub-pathway: D-glyceraldehyde 3-phosphate and pyruvate from D-galactonate
Step 1 of 3: D-galactonate dehydratase, gene dgoD (Vapar_5329), UniProt C5CZC3, EC 4.2.1.6
  D-galactonate = 2-dehydro-3-deoxy-D-galactonate + H2O [RHEA:18649]
  Cofactors: Mg(2+)
  Function: Catalyzes the dehydration of D-galactonate to 2-keto-3-deoxy-D-galactonate.
  Evidence for the pathway: by sequence model
